Transferred to 3.4.24.15
EC 3.4.22.19
Class: Hydrolases > Acting on peptide bonds (peptidases) > Cysteine endopeptidases

[Comment]
- Transferred entry: endo-oligopeptidase. Now EC 3.4.24.15, thimet oligopeptidase

[History]
- EC 3.4.22.19 created 1989, deleted 1992
